Relations of Homo sapiens KLHL2P1 in Comparative Toxicogenomics Database, through Pathway Commons

KLHL2P1 is affected by aristolochic acid A [PMID 33212167].